Relations of Homo sapiens ISL1 in Comparative Toxicogenomics Database, through Pathway Commons
Gene-to-gene relations here were derived automatically, often by joining two papers through a shared chemical. They need not mean that one gene acts on the other.

ISL1 has its expression controlled by BMP4 [PMID 34480604]; EGF [PMID 34480604]; FGF1 [PMID 34480604]; FGF2 [PMID 34480604]; FGF9 [PMID 34480604]; HGF [PMID 34480604]; INHBA [PMID 34480604]; NOG [PMID 27188386]; WNT3A [PMID 34480604].
ISL1 is affected by 2,3,7,8-tetrachlorodibenzodioxine [PMID 21296121, 24058054, 26139165]; 2-methylcholine [PMID 21179406]; 3-Nitrobenzanthrone [PMID 34036453]; Arsenic [PMID 25304211]; CHIR 99021 [PMID 34480604]; L-ascorbic acid [PMID 34480604]; L-ascorbic acid 2-phosphate [PMID 34480604]; N-methyl-4-phenylpyridinium [PMID 24810058]; XAV939 [PMID 34480604]; aflatoxin B1 [PMID 20106945, 27153756]; all-trans-retinoic acid [PMID 20488242, 20865013, 21934132, 23724009, 31600526, 34742744 and 1 more]; antimycin A [PMID 33512557]; arachidonic acid [PMID 16704987]; arotinoid acid [PMID 34480604]; benzo[a]pyrene [PMID 17879257, 27901495, 32234424]; bis(2-ethylhexyl) phthalate [PMID 31163220]; bisphenol A [PMID 31601247]; bisphenol F [PMID 31601247]; butanal [PMID 26079696]; cadmium atom [PMID 35301059]; carbamazepine [PMID 25979313]; cortisol [PMID 34480604]; cyclosporin A [PMID 20106945]; dorsomorphin [PMID 27188386]; fulvestrant [PMID 31601247].
ISL1 is affected by mercury dibromide [PMID 27188386]; methylmercury chloride [PMID 34089799]; panobinostat [PMID 27188386]; perfluorooctane-1-sulfonic acid [PMID 34134420]; phenylmercury acetate [PMID 26272509, 27188386]; pioglitazone [PMID 30031879]; ribavirin [PMID 32112805]; silicon dioxide [PMID 25895662]; sodium arsenite [PMID 28589171]; sunitinib [PMID 31533062]; tebufenpyrad [PMID 33512557]; thifluzamide [PMID 33512557]; triacsin C [PMID 16704987]; trichostatin A [PMID 24935251]; triclosan [PMID 30510588]; valproic acid [PMID 17963808, 23179753, 24383497, 25979313, 26272509, 27188386 and 1 more]; vorinostat [PMID 26272509].